Complex: NMNAT2-HSP90 complex
Species: Homo sapiens
Database: CORUM
Description: Elevating NMNAT2 levels in rTg4510 mice (aFrontotemporal Dementia and Parkinsonism-17 (FTDP-17) tauopathy model) ameliorates their neurodegenerative phenotype. These finding suggest a role for NMNAT2 in neuronal maintenance in the brain, but the mechanism underlying neuroprotection remains to be elucidated.
Functions: protein refolding; chaperone-mediated protein folding
Disease: Brain NMNAT2 mRNA levels correlate positively with global cognitive function and negatively with Alzheimer disease pathology. In Alzheimer disease brains, NMNAT2 mRNA and protein levels are reduced.
Cell line: HEK293-tau cells
Purification: anti tag coimmunoprecipitation
Reference: PMID 27254664

Subunits (2):
- HSP90AA1 (heat shock protein 90 alpha family class A member 1): Heat shock protein HSP 90-alpha
- NMNAT2 (nicotinamide nucleotide adenylyltransferase 2): Nicotinamide/nicotinic acid mononucleotide adenylyltransferase 2
